Relations of Homo sapiens 12,13-DiHODE in HumanCyc, through Pathway Commons
The pairs below are inferred automatically from reactions and complexes. Any citations are for those, not for the pair itself.

12,13-DiHODE is produced from A-12(13)-EpODE.